A KEGG ortholog group

## Diseases
- Woolly hair (H00667)

## Functional classification
- KEGG Orthology (KO) > Not Included in Pathway or Brite > Unclassified: signaling and cellular processes > Structural proteins

This ortholog is tuftelin.
KEGG ortholog K27192
Symbol: TUFT1

## Genes in model organisms
- Homo sapiens (human): TUFT1
- Mus musculus (house mouse): Tuft1
- Rattus norvegicus (rat): Tuft1
- Danio rerio (zebrafish): tuft1b, tuft1a

## Cross-references
- GO: 0030345

## References
- Mao Z et al. The human tuftelin gene: cloning and characterization. Gene 279:181-96 (2001) PMID:11733143
